Pathway figure: miR-130b, an onco-miRNA in bladder cancer, is directly regulated by NFKB and sustains NFKB activation by decreasing Cylindromatosis expression
Paper: miR-130b, an onco-miRNA in bladder cancer, is directly regulated by NF-κB and sustains NF-κB activation by decreasing Cylindromatosis expression. Xiaolu Cui, et al. Oncotarget. 2016 Jul 26;7(30):48547-48561. PMC5217037, F7
Automatic matches of the figure's words to Homo sapiens gene names (unchecked): TNF, TRAF2, CYLD

Caption: In this map, NF-κB upregulates the transcription of miR-130b, which decreases CYLD expression and disrupts the negative feedback of CYLD on NF-κB activation. This axis leads to the constitutive activation of NF-κB signaling and promotes the progression of TCC.
